A KEGG ortholog group

[Modules]
- Multidrug resistance, efflux pump AbcA (M00700)
- Multidrug resistance, efflux pump NorB (M00702)

[Functional classification]
- KEGG Orthology (KO) > Brite Hierarchies > Protein families: genetic information processing > Transcription factors
- KEGG Orthology (KO) > Brite Hierarchies > Protein families: signaling and cellular processes > Antimicrobial resistance genes
- Transcription factors > Prokaryotic type > Helix-turn-helix > GntR family
- Antimicrobial resistance genes > Gene sets > Multipdrug resistance modules > Multidrug resistance, efflux pump AbcA
- Antimicrobial resistance genes > Gene sets > Multipdrug resistance modules > Multidrug resistance, efflux pump NorB

The ortholog described above: GntR family transcriptional regulator, regulator for abcA and norABC
KEGG ortholog K18907
Symbol: norG

[Genes in model organisms]
- Bacillus subtilis subsp. subtilis 168: ydfD

[Cross-references]
- COG: COG1167

[References]
- Truong-Bolduc QC and Hooper DC. The transcriptional regulators NorG and MgrA modulate resistance to both quinolones and beta-lactams in Staphylococcus aureus. J Bacteriol 189:2996-3005 (2007) doi:10.1128/JB.01819-06
